MNXR175176: xenobiotic-transporting ATPase

Reaction: polymyxin B1 (MNXM1108421) [side 1] + H(+) (MNXM1) [side 2] + ADP (MNXM40333) [side 2] + phosphate (MNXM9) [side 2] = polymyxin B1 (MNXM1108421) [side 2] + ATP (MNXM3) [side 2] + H2O (WATER) [side 2]
Mass and charge balanced. Transport between compartments.
EC numbers: 3.6.3.44 (Transferred entry: 7.6.2.2)

The same reaction in each source database:
- ModelSEED rxn18874 (xenobiotic-transporting ATPase; 3.6.3.44-RXN.ce.metaexp.CPD0-1277_CPD0-1277; ATP phosphohydrolase (steroid-exporting); ATP phosphohydrolase (xenobiotic-exporting); MDR protein; P-glycoprotein; PDR protein; multidrug-resistance protein; pleiotropic-drug-resistance protein; steroid-transporting ATPase): H2O [inside] + ATP [inside] + polymyxin B1 [inside] = ADP [inside] + Phosphate [inside] + H+ [inside] + polymyxin B1 [outside]
